MKK4/7 (MAP2K4/MAP2K7)
Signalling relations curated in SPIKE. Organism: Homo sapiens.
MAP kinase kinase 4 and 7 are upstream to JNKs

- Family with members: MAP2K7, MAP2K4
- Upstream: LRRK2 activates (+) MKK4/7 by phosphorylation, acting on MAP2K4 [Gloeckner 2009, PMID 19302196]
- Upstream: MAP3K1 activates (+) MKK4/7 by phosphorylation [Dent 2003, PMID 12947395]
- Upstream: MLKs activates (+) MKK4/7 by phosphorylation [Xu 2001, PMID 11416147]
- Upstream: MAP3K5 activates (+) MKK4/7 by phosphorylation [Matsuzawa 2002, PMID 12215209]
- Upstream: MAP3K2 activates (+) MKK4/7 by phosphorylation [Hammaker 2004, PMID 14734742]
- Downstream: MKK4/7 activates (+) JNK by phosphorylation [Levi 1998, PMID 9626657]